GALNT6: pathway-derived functional interactions
Reactome functional interaction network. Organism: Homo sapiens.

- GALNT6 acts on [catalysis] MUC1, MUC12, MUC13, MUC15, MUC16, MUC17, MUC19, MUC2, MUC20, MUC21, MUC3A, MUC3B, MUC4, MUC5AC, MUC5B, MUC6, MUC7, MUCL1.